Organism: Homo sapiens

Complexes listed under this subunit:
1. [this subunit] x3 [PDB; PDB:7tz2]

Subunit: FGL1